Kinetic measurements of one enzymatic reaction
Rattus norvegicus: glycogen(starch) synthase (EC 2.4.1.11). Source: Control of glucose utilization in working perfused rat heart (PMID 7929251).
  forward direction; tissue heart; rate law Michaelis-Menten; pH 7.2, 38 °C; Vmax 0.0001468 ± 2.75e-05 M s^-1, Km(UDPglucose) 8e-05 M
  forward direction; tissue heart; rate law Michaelis-Menten; pH 7.2, 38 °C; Vmax 0.0001468 ± 2.75e-05 M s^-1, Km(UDPglucose) 0.00142 M

Reaction: UDPglucose + (1,4-alpha-D-Glucosyl)n <-> UDP + (1,4-alpha-D-Glucosyl)n (SABIO-RK)